Organism: Gallus gallus
Source: miRTarBase
Content: experimentally tested microRNA to target interactions; genes are those of the organism named

Repressed targets with strong evidence (1):
- HAND2 (heart and neural crest derivatives expressed 2): Luciferase reporter assay (site AAAUGUGGAUAUUUGAAG, AAAAGCAUUCCAUAG); PMID 15951802

microRNA: gga-miR-1a-3p
